catalase-polyethylene glycol
Rattus norvegicus, Comparative Toxicogenomics Database, MeSH C070295

Interactions in context:
- catalase-polyethylene glycol inhibits the reaction [Sodium Chloride, Dietary results in increased expression of ACE protein] (PMID 25891026)
- catalase-polyethylene glycol inhibits the reaction [Sodium Chloride, Dietary results in increased expression of CYBB protein] (PMID 25891026)
- catalase-polyethylene glycol inhibits the reaction [Sodium Chloride, Dietary results in decreased expression of GAD1 protein] (PMID 25891026)
- catalase-polyethylene glycol inhibits the reaction [Sodium Chloride, Dietary results in decreased expression of IL10 protein] (PMID 25891026)
- catalase-polyethylene glycol inhibits the reaction [Sodium Chloride, Dietary results in increased expression of IL1B protein] (PMID 25891026)
- catalase-polyethylene glycol inhibits the reaction [Sodium Chloride, Dietary results in increased expression of NOX4 protein] (PMID 25891026)
- catalase-polyethylene glycol inhibits the reaction [Sodium Chloride, Dietary results in increased expression of TH protein] (PMID 25891026)

Effects on cell and tissue processes:
- catalase-polyethylene glycol inhibits the reaction [Phenylephrine results in increased positive regulation of DNA biosynthetic process], in Aorta, Thoracic, Muscle, Smooth, Vascular, Cells, Cultured (PMID 14656924)
- catalase-polyethylene glycol inhibits the reaction [Phenylephrine results in increased positive regulation of translation], in Aorta, Thoracic, Muscle, Smooth, Vascular, Cells, Cultured (PMID 14656924)
